Signal peptidase complex subunit 1 (SPCS1, UniProt Q9Y6A9)

Organism: Homo sapiens
EC: 3.4.-.-

Function:
Component of the microsomal signal peptidase complex which removes signal peptides from nascent proteins as they are translocated into the lumen of the endoplasmic reticulum

Reactions catalysed:
Biotin-Carboxyl Carrying Protein => Biocytin